Pyrilamine
Canis lupus familiaris, Comparative Toxicogenomics Database, MeSH D011738

Effects on cell and tissue processes:
- Pyrilamine inhibits the reaction [Penicillamine promotes the reaction [Histamine results in decreased regulation of blood pressure]], in Blood Vessels (PMID 44456)
- [Pyrilamine co-treated with Metiamide] inhibits the reaction [Histamine results in increased vasodilation], in Muscle, Skeletal, Blood Vessels (PMID 94629)
- Pyrilamine inhibits the reaction [Histamine results in increased vasodilation], in Muscle, Skeletal, Blood Vessels (PMID 94629)
